FANCC: pathway-derived functional interactions
Reactome functional interaction network. Organism: Homo sapiens.

FANCC acts on [activation, same complex, shared input] FANCD2, FANCI.
FANCC acts on [catalysis, same complex, shared input] RPS27A, UBA52, UBB, UBC.
FANCC inhibits (-) and is acted on by [activation, inhibition] ILF3, PRKRA.
FANCC is acted on by [activation, same complex, shared input] ATR, ATRIP, CENPS, EIF2AK2, FAAP24, FANCM, RPA1, RPA2.
FANCC is acted on by [activation] BARD1, BRCA1, CHEK1, HUS1, RAD1, RAD17, RAD9A, RFC2, RFC3, RFC4, RFC5, TOPBP1.
FANCC is functionally linked, without direction, to [catalysis, inhibition] USP1, WDR48.
FANCC is functionally linked, without direction, to [same complex, shared input] BLM, CENPX, DCLRE1A, EME1, ERCC1, ERCC4, FAAP100, FAAP20, FAN1, FANCA, FANCB, FANCE, FANCF, FANCG, FANCL, MUS81, POLN, RMI1, RPA3, SLX1A, SLX4, TOP3A, UBE2T.
FANCC is functionally linked, without direction, to [same complex] HES1, HSPA1B, HSPA8.
FANCC is functionally linked, without direction, to [same reaction] ADAR, DNAJC3, DUS2, NCK1, NPM1, SPHK1, STAT1, STAT3, TARBP2.